# Phosphatidylinositol 4,5-bisphosphate 3-kinase complex

Organism: Homo sapiens

## Reactions it takes part in
Phosphatidylinositol 4,5-bisphosphate 3-kinase complex + GTPase HRas with GTP => Activated Phosphatidylinositol 4,5-bisphosphate 3-kinase complex
Phosphatidylinositol 4,5-bisphosphate 3-kinase + Insulin receptor substrate 1 with Phosphorylation + Insulin receptor substrate 2 with Phosphorylation => Phosphatidylinositol 4,5-bisphosphate 3-kinase complex

## Subunits
Phosphoinositide 3-kinase regulatory subunit 6 (PIK3R6, UniProt Q5UE93)
Insulin receptor substrate 2 (IRS2, UniProt Q9Y4H2)
Insulin receptor substrate 1 (IRS1, UniProt P35568)
Phosphatidylinositol-4,5-bisphosphate 3-kinase catalytic subunit gamma isoform (PIK3CG, UniProt P48736), EC 2.7.1.153; 2.7.11.1. 3-phosphorylates the cellular phosphoinositide PtdIns- 4,5-biphosphate (PtdIns(4,5)P2) to produce PtdIns-3, 4,5- triiphosphate (PtdIns(3,4,5)P3). Links G-protein coupled receptor activation to the secondary messenger PtdIns(3,4,5)P3 production